EC 2.3.1.216: 5,7-dihydroxy-2-methylchromone synthase (BRENDA)
Reaction: 5 malonyl-CoA = 5 CoA + 5,7-dihydroxy-2-methyl-4H-chromen-4-one + 5 CO2 + H2O
Class: Transferases > Acyltransferases > Transferring groups other than aminoacyl groups
Synonyms: PCS, pentaketide chromone synthase
MetaCyc pathways: pentaketide chromone biosynthesis

Protein:
- Aloe arborescens [Abe 2005, Morita 2006, Morita 2007, Abe 2008]
- single gene; Aloe arborescens [Watanabe 2007]

Natural substrates and products:
- 5 malonyl-CoA -> 5 CoA + 5,7-dihydroxy-2-methyl-4H-chromen-4-one + 5 CO2 + H2O; Aloe arborescens [Morita 2006, Morita 2007, Abe 2008]

Substrates and products:
- recombinant pentaketide chromone synthasedoes not produce chalcone from 4-coumaroyl-CoA, but instead efficiently accepts malonyl-CoA as a sole substrate to carry out iterative condensations of five molecules of malonyl-CoA, producing a pentaketide, 5,7-dihydroxy-2-methylchromone. Recombinant pentaketide chromone synthaseaccepts acetyl-CoA, resulting from decarboxylation of malonyl-CoA, as a starter substrate; Aloe arborescens [Abe 2008]

Function:
- active site structure of wild-type and mutant enzymes, overview. Amino acid residue at position 197 in the active site governs the chain length of the polyketide. Leucine at position 256 in the active site for both oktaketide synthase and pentaketide chromone synthase influences the substrate preference for malonyl-CoA as a starting unit, while a glycine residue located in the same position and found in the catalytic pocket of chalcone synthase can possibly compel the enzyme to readily accept 4-coumaroyl-CoA as a starting unit; Aloe arborescens [Watanabe 2007]
- pentaketide chromone synthase residue Met207 is fairly flexible and adopts at least two distinct conformations, active site structure, catalytic residues of pentaketide chromone synthase are V351, M207, and L266, overview. Residues Cys143, Thr204, Met207, Leu266, and Val351 influence the catalytic activity and differentiate the enzyme from chalcone synthase, EC 2.3.1.74. The pentaketide chromone synthase crystal structure reveals neither a hydrogen-bond network, nor any additional catalytic Cys residues that appears to be crucial for the enzyme reaction; Aloe arborescens [Morita 2007]
- the critical active-site residue 197, and the catalytic triad, Cys164, His303, and Asn336, are conserved in type III polyketide synthases, while the residues lining the active-site are exchanged to M197, L256, V338 (numbering in Madia sativa CHS). Active-site architecture of pentaketide chromone synthase compared to other type III polyketide synthases, crystal structure and hmology modeling, overview; Aloe arborescens [Abe 2008]
- evolution (pentaketide chromone synthase is a plant-specific type III polyketide synthase that belongs to the chalcone synthase superfamily of type III polyketide synthases); Aloe arborescens [Morita 2006, Morita 2007, Watanabe 2007]
- evolution (pentaketide chromone synthase is a plant-specific type III polyketide synthase that belongs to the chalcone synthase superfamily of type III polyketide synthases and grouped with other non-chalcone forming enzymes); Aloe arborescens [Abe 2008]
- physiological function (the plant-specific type III polyketide synthase that produces 5,7-dihydroxy-2-methylchromone from five molecules of malonyl-CoA. The aromatic pentaketide is a biosynthetic precursor of the anti-asthmatic furochromones kehellin and visnagin); Aloe arborescens [Morita 2006]

Variants:
- oktaketide synthase, EC 2.3.1.-, and pentaketide chromone synthase, EC 2.3.1.216, are not functionally interconvertible by the single amino acid switch at residue 207; Aloe arborescens [Abe 2008]
- F80A/Y82A/M207G (site-directed mutagenesis, the total cavity volume of the F80A/Y82A/M207G triple mutant is 4fold larger than that of the wild-type pentaketide chromone synthase. The mutant not only catalyzes the iterative condensation of nine molecules of malonyl-CoA, to produce anovel nonaketide naphthopyrone, but also alters the mechanism of the cyclization to produce the angular naphthopyrone with a fused tricyclic ring system); Aloe arborescens [Abe 2008]
- M197G (site-directed mutagenesis, the mutant enzyme shows altered activity compared to the wild-type enzyme producing SEK4/SEK4b like oktaketide synthase); Aloe arborescens [Watanabe 2007]
- M207G (site-directed mutagenesis, the mutant enzyme efficiently catalyzes the successive condensation of eight molecules of malonyl-CoA to produce 2,7-dihydroxy-5-[(4-hydroxy-2-oxo-2H-pyran-6-yl)methyl]-2-methyl-2,3-dihydro-4H-chromen-4-one and 2,7-dihydroxy-5-[(4-hydroxy-2-oxo-2H-pyran-6-yl)methyl]-5-methyl-2,3-dihydro-4H-chromen-4-one, i.e. SEK4 and SEK4b. The pentaketide-forming pentaketide chromone synthase is thus functionally transformed into an octaketide-producing enzyme by the single amino-acid substitution); Aloe arborescens [Morita 2006]
- M207G (site-directed mutagenesis, the mutant enzyme, in contrast to the wild-type, efficiently catalyzes the successive condensation of eight molecules of malonyl-CoA to produce 2,7-dihydroxy-5-[(4-hydroxy-2-oxo-2H-pyran-6-yl)methyl]-2-methyl-2,3-dihydro-4H-chromen-4-one and 2,7-dihydroxy-5-[(4-hydroxy-2-oxo-2H-pyran-6-yl)methyl]-5-methyl-2,3-dihydro-4H-chromen-4-one, i.e. SEK4 and SEK4b. The pentaketide-forming pentaketide chromone synthase is thus functionally transformed into an octaketide-producing enzyme by the single amino-acid substitution, the mutant performs a C-10/C-15 aldol-type cyclization reaction); Aloe arborescens [Morita 2007]
- M207G (site-directed mutagenesis, the pentaketide chromone synthase M207G mutant no longer produces the pentaketide chromone but instead efficiently catalyzes sequential condensations of eight molecules of malonyl-CoA to produce a 1:4 mixture of the octaketides SEK4/SEK4b. The pentaketide-producing pentaketide chromone synthaseis thus transformed into an octaketide synthase by the single-amino acid replacement); Aloe arborescens [Abe 2008]
- M207G/N218A (site-directed mutagenesis, the mutant enzyme, in contrast to the wild-type, efficiently catalyzes the successive condensation of eight molecules of malonyl-CoA to produce SEK4 and SEK4b. The pentaketide-forming pentaketide chromone synthase is thus functionally transformed into an octaketide-producing enzyme by the single amino-acid substitution, the mutant performs a C-10/C-15 aldol-type cyclization reaction, the double mutant is almost functionally identical to the single mutant M207G); Aloe arborescens [Morita 2007]
- M207G/N218D (site-directed mutagenesis, the mutant enzyme, in contrast to the wild-type, efficiently catalyzes the successive condensation of eight molecules of malonyl-CoA to produce SEK4 and SEK4b. The pentaketide-forming pentaketide chromone synthase is thus functionally transformed into an octaketide-producing enzyme by the single amino-acid substitution, the mutant performs a C-10/C-15 aldol-type cyclization reaction, the double mutant is almost functionally identical to the single mutant M207G); Aloe arborescens [Morita 2007]
- M207G/N218E (site-directed mutagenesis, the mutant enzyme, in contrast to the wild-type, efficiently catalyzes the successive condensation of eight molecules of malonyl-CoA to produce SEK4 and SEK4b. The pentaketide-forming pentaketide chromone synthase is thus functionally transformed into an octaketide-producing enzyme by the single amino-acid substitution, the mutant performs a C-10/C-15 aldol-type cyclization reaction, the double mutant is almost functionally identical to the single mutant M207G); Aloe arborescens [Morita 2007]
- M207G/N218K (site-directed mutagenesis, the mutant enzyme, in contrast to the wild-type, efficiently catalyzes the successive condensation of eight molecules of malonyl-CoA to produce SEK4 and SEK4b. The pentaketide-forming pentaketide chromone synthase is thus functionally transformed into an octaketide-producing enzyme by the single amino-acid substitution, the mutant performs a C-10/C-15 aldol-type cyclization reaction, the double mutant is almost functionally identical to the single mutant M207G); Aloe arborescens [Morita 2007]
- M207G/N218Q (site-directed mutagenesis, the mutant enzyme, in contrast to the wild-type, efficiently catalyzes the successive condensation of eight molecules of malonyl-CoA to produce SEK4 and SEK4b. The pentaketide-forming pentaketide chromone synthase is thus functionally transformed into an octaketide-producing enzyme by the single amino-acid substitution, the mutant performs a C-10/C-15 aldol-type cyclization reaction, the double mutant is almost functionally identical to the single mutant M207G); Aloe arborescens [Morita 2007]

Subunits:
- x * 44000, about, sequence calculation; Aloe arborescens [Abe 2008]
- homodimer (crystal structure analysis, molecular replacement, structure comparison, overview); Aloe arborescens [Morita 2007]

Molecular weight:
- 44000 Da (x * 44000, about, sequence calculation); Aloe arborescens [Abe 2008]

Crystal structure:
- crystal structure analysis, molecular replacement; Aloe arborescens [Morita 2007]
- purified detagged recombinant pentaketide chromone synthase, hanging drop vapour diffusion method, mixing of 500 nl of 10 mg/ml protein in 20 mM HEPES-NaOH, pH 7.0, containing 100 mM NaCl, and 2 mM DTT, with 500 nl reservoir solution containing 100 mM Tris-HCl, pH 8.5, 14% w/v PEG 8000, and 350 mM KF, 20°C, 2 days, X-ray diffraction structure determination and analysis at 1.6 A resolution; Aloe arborescens [Morita 2006]

Cloning:
- DNA and amino acid sequence determination and analysis, sequence comparison and phylogenetic analysis; Aloe arborescens [Abe 2008]
- expression of N-terminally GST-tagged pentaketide chromone synthase in Escherichia coli strain BL21(DE3); Aloe arborescens [Morita 2006]

Purification:
- recombinant N-terminally GST-tagged pentaketide chromone synthase from Escherichia coli strain BL21(DE3) by glutathione affinity chromatography, removal of the GST-tag, anion exchange chromatography, and gel filtration to homogeneity; Aloe arborescens [Morita 2006]

Application:
- molecular biology (use of pentaketide chromone synthase for rational biosynthetic engineering to generate molecular diversity and pursue innovative, biologically potent compounds); Aloe arborescens [Watanabe 2007]

Names used:
- PCS; Aloe arborescens [Morita 2006, Morita 2007, Abe 2008, Watanabe 2007]
- pentaketide chromone synthase; Aloe arborescens [Abe 2005, Morita 2006, Morita 2007, Abe 2008, Watanabe 2007]

References:
[Abe 2005] Abe, I.; Utsumi, Y.; Oguro, S.; Morita, H.; Sano, Y.; Noguchi, H. A plant type III polyketide synthase that produces pentaketide chromone (2005), J. Am. Chem. Soc., 127, 1362-1363.
[Morita 2006] Morita, H.; Kondo, S.; Abe, T.; Noguchi, H.; Sugio, S.; Abe, I.; Kohno, T. Crystallization and preliminary crystallographic analysis of a novel plant type III polyketide synthase that produces pentaketide chromone (2006), Acta Crystallogr. Sect. F, 62, 899-901.
[Morita 2007] Morita, H.; Kondo, S.; Oguro, S.; Noguchi, H.; Sugio, S.; Abe, I.; Kohno, T. Structural insight into chain-length control and product specificity of pentaketide chromone synthase from Aloe arborescens (2007), Chem. Biol., 14, 359-369.
[Abe 2008] Abe, I. Engineering of plant polyketide biosynthesis (2008), Chem. Pharm. Bull., 56, 1505-1514.
[Watanabe 2007] Watanabe, K.; Praseuth, A.P.; Wang, C.C. A comprehensive and engaging overview of the type III family of polyketide synthases (2007), Curr. Opin. Chem. Biol., 11, 279-286.